4 reactions in ModelSEED biochemistry, ordered through shared intermediates.

1. R07709 (rxn07523): NADH + O2 + H+ + SALC => H2O + NAD + Gentisate. EC 1.14.13.-, 1.14.13.172
2. RXN-11705.c (rxn22062): Gentisate + UDP-GLUCOSE => UDP + H+ + 2,5-dihydroxybenzoate 5-O-beta-D-glucoside. EC 2.4.1.-; dG'0 -19.1 +/- 0.4 kcal/mol (eQuilibrator)
3. salicylate 5-hydroxylase (rxn20919): O2 + 2 H+ + SALC => H2O + Gentisate
4. RXN-11705.c.metaexp.CPD-12575 (rxn37091): UDP-glucose + Gentisate => UDP + H+ + 2,5-dihydroxybenzoate 5-O-beta-D-glucoside. EC 2.4.1.-; dG'0 -18.4 +/- 0.5 kcal/mol (eQuilibrator)

These steps belong to the MetaCyc pathway salicylate glucosides biosynthesis II.
Classes: Salicylate Biosynthesis; Aromatic Compound Biosynthesis
Contains: salicylate degradation II